Large1 mouse PMID:24722207
Organism: Mus musculus
Type: Gene Ontology causal activity model
Gene products: Dag1, Igf1, Lama2, Large1

Activities:
1. activity of Igf1 [direct assay: PMID 24722207]
   is causally upstream of or within myotube differentiation [direct assay: PMID 24722207]

2. activity of Large1 [direct assay: PMID 24722207]
   is causally upstream of or within skeletal muscle tissue regeneration [direct assay: PMID 24722207]

3. activity of Large1 [direct assay: PMID 24722207]
   is causally upstream of or within myotube differentiation [direct assay: PMID 24722207]

4. activity of Large1 [direct assay: PMID 24722207]
   is causally upstream of or within gene expression [direct assay: PMID 24722207]

5. activity of Large1 [direct assay: PMID 24722207]
   is causally upstream of or within step 6 (glycoprotein biosynthetic process) [direct assay: PMID 24722207]

6. glycoprotein biosynthetic process

7. activity of Large1 [direct assay: PMID 24722207]
   is causally upstream of or within neuromuscular process controlling posture [direct assay: PMID 24722207]

8. activity of Large1 [direct assay: PMID 24722207]
   is causally upstream of or within post-embryonic hindlimb morphogenesis [direct assay: PMID 24722207]

9. activity of Large1 [direct assay: PMID 24722207]
   is causally upstream of or within multicellular organism growth [direct assay: PMID 24722207]

10. activity of Large1 [direct assay: PMID 24722207]
   is causally upstream of or within determination of adult lifespan [direct assay: PMID 24722207]

11. activity of Large1 [direct assay: PMID 24722207]
   is causally upstream of or within muscle organ development [direct assay: PMID 24722207]

12. protein binding, enabled by Lama2 [physical interaction: PMID 24722207]

13. protein binding, enabled by Dag1 [physical interaction: PMID 24722207]